Possible Homo sapiens genes, matched automatically to the figure's text: NFKB1, PTGER2, PTGS2, IL6, TNF, GABPA, NFE2L2

Caption: Proposed schematic overview of docetaxel-induced hematological toxicity and the putative modulatory effects of Curcuma longa. Docetaxel induces oxidative stress and inflammatory signaling pathways that contribute to bone marrow suppression, cytopenias, and splenic stress. Bioactive compounds from Curcuma longa, particularly curcuminoids, have been reported to modulate antioxidant (Nrf2/ARE) and inflammatory (NF-κB, COX-2, cytokine signaling) pathways, potentially contributing to hematopoietic preservation. This schematic represents a literature-supported, hypothesis-generating biological framework
Paper: Impact of Curcuma longa on Hematopoiesis and Splenic Mass in an Animal Model Undergoing Docetaxel Chemotherapy. Isabella Morais Tavares Huber, et al. Biology (Basel). 2026 Feb;15(3). PMC12897220, F1
Pathway figure: Proposed schematic overview of docetaxel-induced hematological toxicity and the putative modulatory effects of Curcuma longa
